(R)-3-hydroxy-(11Z)-octadecenoyl-CoA (cpd40762) in ModelSEED biochemistry

formula C39H64N7O18P3S, charge -4; SMILES CCCCCC/C=C\CCCCCCC[C@@H](O)CC(=O)SCCNC(=O)CCNC(=O)[C@H](O)C(C)(C)COP(=O)([O-])OP(=O)([O-])OC[C@H]1O[C@@H](n2cnc3c(N)ncnc32)[C@H](O)[C@@H]1OP(=O)([O-])[O-]; InChIKey SCDXBWNPJAGEEK-ORSZBQJQSA-J

Synonyms: (3R,11Z)-3-hydroxyoctadecenoyl-coenzyme A(4-); (R)-3-OH-C18:1(omega-7)-CoA(4-); (R)-3-hydroxy-(11Z)-octadecenoyl-CoA(4-); (R)-3-hydroxy-(11Z)-octadecenoyl-coenzyme A(4-); 3'-phosphonatoadenosine 5'-{3-[(3R)-3-hydroxy-4-({3-[(2-{[(3R,11Z)-3-hydroxyoctadec-11-enoyl]sulfanyl}ethyl)amino]-3-oxopropyl}amino)-2,2-dimethyl-4-oxobutyl] diphosphate}; D-3-hydroxy-(11Z)-octadecenoyl-CoA(4-)

ChEBI 76557

Formed in:
- NADPH + H+ + 3-oxo-(11Z)-octadecenoyl-CoA <=> NADP + (R)-3-hydroxy-(11Z)-octadecenoyl-CoA (rxn51040)
Consumed in:
- (R)-3-hydroxy-(11Z)-octadecenoyl-CoA <=> H2O + (2E,11Z)-octadecenoyl-CoA (rxn51041)